Compound: Dithiothreitol
KEGG compound C00265
Also called: 1,4-Dithiothreitol; threo-1,4-Dimercapto-2,3-butanediol; DL-threo-1,4-Dimercapto-2,3-butanediol

[Properties]
Formula: C4H10O2S2
Exact mass: 154.0122
Mol weight: 154.26

[Reactions]
Phylloquinone + Oxidized dithiothreitol + H2O <=> Vitamin K1 epoxide + Dithiothreitol (R03511, EC 1.17.4.4)
3-Hydroxy-vitamin K + Oxidized dithiothreitol <=> Vitamin K1 epoxide + Dithiothreitol (R03512, EC 1.17.4.5)
Vitamin K + Oxidized dithiothreitol + H2O <=> Vitamin K epoxide + Dithiothreitol (R03645, EC 1.17.4.4)
2-Hydroxy-vitamin K + Oxidized dithiothreitol <=> Vitamin K1 epoxide + Dithiothreitol (R05830, EC 1.17.4.5)
2,3-Epoxymenaquinone + Dithiothreitol <=> Menaquinone + Oxidized dithiothreitol + H2O (R09992, EC 1.17.4.4)

[Comment]
Relative configuration (including both enantiomers)

[Cross-references]
CAS: 3483-12-3
PubChem: 3563
ChEBI: 18320 42106
PDB-CCD: DTT[PDBj]
NIKKAJI: J388.818E J64.633D
